Organism: Saccharomyces cerevisiae S288C
Source: YHTP2008, clusters from affinity purification and mass spectrometry

Subunits:
- CMD1
- CMP2
- CNB1

Related known complex: Calcineurin B complex

Complex: High-throughput cluster 235